Aminohippurate sodium (USP)
KEGG drug D01421
Also called: Sodium p-aminophippurate (JAN); p-Aminohippurate sodium

Properties
Formula: C9H9N2O3. Na
Exact mass: 216.0511
Mol weight: 216.17

Efficacy
Diagnostic aid (renal function determination)

Metabolism
Transporter: SLC22A6

Class
Transporter substrate
DG02859  SLC22A6 substrate

Classification
Anatomical Therapeutic Chemical (ATC) classification > V VARIOUS > V04 DIAGNOSTIC AGENTS > V04C OTHER DIAGNOSTIC AGENTS > V04CH Tests for renal function and ureteral injuries > V04CH30 Aminohippuric acid
Therapeutic category of drugs in Japan > 7  Agents not mainly for therapeutic purpose > 72  Intracorporeal diagnostic agents > 722  Various function testing reagents > 7225  Diagnostic reagents for renal function
Drug groups > Transporter substrate > DG02859  SLC22A6 substrate > DG01170  Aminohippuric acid
Drug metabolizing enzymes and transporters [br08309.html] > Drug transporters

Comment
Therapeutic category: 7225
ATC code: V04CH30
Chemical structure group: DG01170
Product (DG01170): D01421<JP>

Cross-references
CAS: 94-16-6
PubChem: 7848484
ChEBI: 31204
LigandBox: D01421
J-GLOBAL: J4.696E
